Organism: Escherichia coli
Category: Metabolite Pathway / Metabolic

## Summary
The process of oleic acid B-oxidation starts with a 2-trans,5-cis-tetradecadienoyl-CoA that can be either be processed by an enoyl-CoA hydratase by interacting with a water molecules resulting in a 3-hydroxy-5-cis-tetradecenoyl-CoA, which can be oxidized in the fatty acid beta-oxidation. On the other hand 2-trans,5-cis-tetradecadienoyl-CoA can become a 3-trans,5-cis-tetradecadienoyl-CoA through a isomerase.  This results interact with a water molecule through a acyl-CoA thioesterase resulting in a hydrogen ion, a coenzyme A and a 3,5-tetradecadienoate

## Reactions
1. 2-trans,5-cis-tetradecadienoyl-CoA <=> 3,5-Tetradecadienoyl-CoA; enzyme: Fatty acid oxidation complex subunit alpha (fadB)
2. 3,5-Tetradecadienoyl-CoA + Water => Coenzyme A + 3,5-tetradecadienoate + Hydrogen Ion; enzyme: Long-chain acyl-CoA thioesterase FadM (fadM); EC 3.1.2.-
3. Water + 2-trans,5-cis-tetradecadienoyl-CoA => 3-hydroxy-5-cis-tetradecenoyl-CoA; enzyme: Fatty acid oxidation complex subunit alpha (fadB)

## Proteins
Fatty acid oxidation complex subunit alpha (fadB, B7L9A7); Long-chain acyl-CoA thioesterase FadM (fadM, P77712)

## Metabolites
2-trans,5-cis-tetradecadienoyl-CoA; 3,5-Tetradecadienoyl-CoA; 3,5-tetradecadienoate; 3-hydroxy-5-cis-tetradecenoyl-CoA; Coenzyme A; Hydrogen Ion; Water

## References
PMID 18576672, PMID 14707139, PMID 19165319, PMID 19684132, PMID 9278503, PMID 16738553

Pathway: Oleic Acid Oxidation (SMP0002039, PW002025)